Organism: Saccharomyces cerevisiae S288C
Source: YHTP2008, clusters from affinity purification and mass spectrometry

Subunits:
PRC1
TFS1

Complex: High-throughput cluster 342